# SgaR - Streptococcaceae

Organism: Streptococcaceae
Source: RegPrecise 3
Regulator type: Transcription factor
Regulation mode: repressor
Genomes: Streptococcus pyogenes M1 GAS (9 genes); Streptococcus pneumoniae TIGR4 (1 genes); Streptococcus agalactiae 2603V/R (7 genes); Streptococcus mutans UA159 (7 genes); Streptococcus uberis 0140J (8 genes); Streptococcus mitis B6 (1 genes); Streptococcus sanguinis SK36 (7 genes); Streptococcus suis 05ZYH33 (9 genes); Streptococcus dysgalactiae subsp. equisimilis GGS_124 (7 genes); Streptococcus equi subsp. zooepidemicus MGCS10565 (7 genes); Streptococcus gallolyticus UCN34 (6 genes)
Most common sites: AACACTTCTTTGTGTG, AACACAAACCTGTGTT, AACACAGAACTGTGTG, AACACAGATCTGTGTG, AACACATAAATGTGTG, CACACTTAAGTGTGTA

Regulated gene orthologs, most conserved first:
- sgaG (Predicted L-ascorbate-6-phosphate lactonase (EC 3.1.1.-)): 10 of 11 genomes (SPy0182, SP_2031, SAG1800, SMU.290, SUB1720, smi_0226, SSA_2076, SSU05_2055, SDEG_2006, Sez_0175)
- sgaT (Ascorbate-specific PTS system, EIIC component): 9 of 11 genomes (SPy0174, SAG1815, SMU.270, SUB1727, SSA_2093, SSU05_2063, SDEG_2013, Sez_0168, GALLO_2127)
- sgaB (Ascorbate-specific PTS system, EIIB component (EC 2.7.1.69)): 9 of 11 genomes (SPy0175, SAG1814, SMU.271, SUB1726, SSA_2092, SSU05_2062, SDEG_2012, Sez_0169, GALLO_2126)
- sgaC (Ascorbate-specific PTS system, EIIA component (EC 2.7.1.-)): 9 of 11 genomes (SPy0176, SAG1813, SMU.272, SUB1725, SSA_2091, SSU05_2061, SDEG_2011, Sez_0170, GALLO_2125)
- sgaH (3-keto-L-gulonate 6-phosphate decarboxylase): 9 of 11 genomes (SPy0177, SAG1812, SMU.273, SUB1724, SSA_2090, SSU05_2060, SDEG_2010, Sez_0171, GALLO_2124)
- sgaU (L-xylulose 5-phosphate 3-epimerase (EC 5.1.3.-)): 9 of 11 genomes (SPy0178, SAG1811, SMU.274, SUB1723, SSA_2089, SSU05_2059, SDEG_2009, Sez_0172, GALLO_2123)
- sgaE (L-ribulose-5-phosphate 4-epimerase (EC 5.1.3.4)): 9 of 11 genomes (SPy0179, SAG1810, SMU.275, SUB1722, SSA_2088, SSU05_2058, SDEG_2008, Sez_0173, GALLO_2122)
- sgaR (Ascorbate utilization transcriptional regulator SgaR, BglG family): 3 of 11 genomes (SPy0181, SUB1721, SSU05_2056)
- SPy0180 (Hypothetical protein): 1 of 11 genomes (SPy0180)
- SAG1816 (Conserved hypothetical protein): 1 of 11 genomes (SSU05_2057)

Biological process: Ascorbate utilization
Effector: HPr, phosphocarrier protein; SgaB, ascorbate-specific PTS system EIIB component
Regulator family: BglG
